Camk2d (MGI:MGI:1341265)
GO-CAM causal activity model. Organism: Mus musculus.

Annotated activities:
- Camk2d acts causally upstream of or within protein autophosphorylation [PMID 12660151]
- Camk2d acts causally upstream of or within cardiac muscle contraction [PMID 15652482]
- Camk2d acts causally upstream of or within peptidyl-serine phosphorylation [PMID 20877009]
- Camk2d acts causally upstream of or within G1/S transition of mitotic cell cycle [PMID 12660151]
- Camk2d acts causally upstream of or within calcium ion transport [PMID 15652482]
- Camk2d acts causally upstream of or within regulation of sodium ion transport [PMID 20877009]
- Camk2d has protein binding; occurs in heart [PMID 20877009]
- Camk2d has protein binding; input Cacnb2; occurs in heart [PMID 20877009]
- Camk2d has protein binding; input Ank3; occurs in heart [PMID 20877009]
- Camk2d has protein serine/threonine kinase activity [PMID 20877009]
Other statements:
- Camk2d (located in T-tubule) [PMID 15652482]
- Camk2d (located in axon initial segment (part of Purkinje cell)) [PMID 20877009]
- Camk2d (located in cytoplasm) [PMID 15652482]
- Camk2d (located in intercalated disc (part of cardiac muscle cell)) [PMID 20877009]
- Camk2d (located in neuromuscular junction (part of gastrocnemius muscle; part of cell of skeletal muscle)) [PMID 17873280]
- Camk2d (located in neuronal cell body (part of Purkinje cell)) [PMID 20877009]
- Camk2d (located in nucleus (part of cardiac muscle cell; part of heart ventricle)) [PMID 21998325]
- Camk2d (located in nucleus) [PMID 15652482]
- Camk2d (located in sarcoplasmic reticulum (part of heart ventricle; part of cardiac muscle cell)) [PMID 21998325]
- PR:000045528 (located in nucleus (part of cardiac muscle cell; part of heart ventricle)) [PMID 21998325]
- PR:000045528 (located in sarcoplasmic reticulum (part of heart ventricle; part of cardiac muscle cell)) [PMID 21998325]